Digalactosyldiacylglycerol (1-(9Z)-octadecenoyl,2-(7Z)-hexadecenoyl, 18:1(9Z)/16:1(7Z)) (cpd30235) in ModelSEED biochemistry

Formed in:
- 4 NADPH + O2 + Oxidizedferredoxin + Digalactosyldiacylglycerol (1-(9Z)-octadecenoyl,2-hexadecanoyl, 18:1(9Z)/16:0) <=> 2 H2O + 4 NADP + Reducedferredoxin + Digalactosyldiacylglycerol (1-(9Z)-octadecenoyl,2-(7Z)-hexadecenoyl, 18:1(9Z)/16:1(7Z)) (rxn34896)
Consumed in:
- H2O + Digalactosyldiacylglycerol (1-(9Z)-octadecenoyl,2-(7Z)-hexadecenoyl, 18:1(9Z)/16:1(7Z)) <=> Galactose + Monogalactosyldiacylglycerol (1-(9Z)-octadecenoyl,2-(7Z)-hexadecenoyl, 18:1(9Z)/16:1(7Z)) (rxn34899)
- 4 NADPH + O2 + Oxidizedferredoxin + Digalactosyldiacylglycerol (1-(9Z)-octadecenoyl,2-(7Z)-hexadecenoyl, 18:1(9Z)/16:1(7Z)) <=> 2 H2O + 4 NADP + Reducedferredoxin + Digalactosyldiacylglycerol (1-(9Z)-octadecenoyl,2-(7Z,10Z)-hexadecadienoyl, 18:1(9Z)/16:2(7Z,10Z)) (rxn34924)
- 4 NADPH + O2 + Oxidizedferredoxin + Digalactosyldiacylglycerol (1-(9Z)-octadecenoyl,2-(7Z)-hexadecenoyl, 18:1(9Z)/16:1(7Z)) <=> 2 H2O + 4 NADP + Reducedferredoxin + Digalactosyldiacylglycerol (1-(9Z,12Z)-octadecadienoyl,2-(7Z)-hexadecenoyl, 18:2(9Z,12Z)/16:1(7Z)) (rxn34926)